Organism: Escherichia coli K-12 MG1655
EC: 2.7.1.31
General function: Involved in glycerate kinase activity
Specific function: ATP + (R)-glycerate = ADP + 3-phospho-(R)- glycerate

Pathways
Glycerolipid metabolism (ec00561); Glycine, serine and threonine metabolism (ec00260); Glyoxylate and dicarboxylate metabolism (ec00630); Metabolic pathways (eco01100); Methane metabolism (ec00680)

Metabolites
3-Phospho-D-glycerate; 3-Phosphoglycerate; Adenosine triphosphate; ADP; Glyceric acid; Hydrogen ion

Gene Ontology
Function: catalytic activity; glycerate kinase activity; kinase activity; transferase activity; transferase activity, transferring phosphorus-containing groups
Process: cellular metabolic process; metabolic process; organic acid metabolic process; organic acid phosphorylation

References
PMID 9278503, PMID 10601204, PMID 16738553

Protein: Glycerate kinase 1 (glxK, b0514, UniProt P77364)